Type: protein
Organism: Homo sapiens

Curated causal relations that act on it:
GTF2B (Transcription initiation factor IIB) up-regulates the activity of [this protein] by binding.
  Evidence (PMID 9722567; Chlorocebus aethiops, COS cell): The human forkhead protein FREAC-2 contains two functionally redundant activation domains and interacts with TBP and TFIIB. FREAC-2 dependent activation of transcription by TFIIB.

hsa-miR-182-5p (microRNA) destabilizes [this protein] by post transcriptional regulation.
  Evidence (PMID 35068163; Homo sapiens, T-24 cell): These findings suggested that [this protein] directly binds to miR-182-5p and that miR-182-5p acts as a tumor promoter in BC genesis and metastasis by targeting [this protein]. In addition, miR-182-5p plays a pro-cancer role by downregulating [this protein] and activating the SHH pathway.

Regulated entity: FOXF2
Identifier: Q12947
Protein name: Forkhead box protein F2